cxcl18b (ZFIN:ZDB-GENE-090313-165)
Organism: Danio rerio
Type: Gene Ontology causal activity model

Annotated activities:
- cxcl18b has chemokine activity [PMID 27815178]
- cxcl18b has granulocyte colony-stimulating factor binding [PMID 27815178]
- cxcl18b acts causally upstream of or within granulocyte chemotaxis [PMID 27815178]